L-cysteine biosynthesis in Xylella fastidiosa (strain Temecula1 / ATCC 700964)

Class: Amino-acid biosynthesis

Sub-pathway: L-cysteine from L-serine
Step 1 of 2: Serine O-succinyltransferase, gene metX (PD_1484), UniProt Q87BG9, EC 2.3.1.-
  succinyl-CoA + L-serine = O-succinyl-L-serine + CoA [RHEA:52820]
  Location: Cytoplasm
  Function: Transfers a succinyl group from succinyl-CoA to L-serine, forming succinyl-L-serine.
  Evidence for the pathway: by sequence model
